Pathway figure: PG pathway
Paper: Regulation of the prostaglandin pathway during development of invasive bladder cancer in mice. John A. Taylor, et al. Prostaglandins Other Lipid Mediat. ;88(1-2):36-41. PMC2615552, F1
